RRG1 (SGD:S000002472)
GO-CAM causal activity model. Organism: Saccharomyces cerevisiae S288C.

Annotated activities:
- RRG1 acts in vacuolar acidification [PMID 16168084]
- RRG1 has no recorded molecular function [GO_REF:0000015]
- RRG1 acts in mitochondrial tRNA 5'-end processing [PMID 30759361]
Other statements:
- RRG1 (located in matrix side of mitochondrial inner membrane) [PMID 30759361]
- RRG1 (located in mitochondrion) [PMID 14562095]